Curated chemical-gene interactions, Comparative Toxicogenomics Database
Organism: Sus scrofa

Effects on cell and tissue processes:
- [Bungarotoxins affects metabolic process] which results in decreased abundance of the compound, in Serum (PMID 34343594)

Compound: confertifolin (MeSH C553567)
